Possible Homo sapiens genes, matched automatically to the figure's text: CD274, RPTOR, PDCD1

Caption: (a) Inhibition of T cell activity caused by binding programmed death ligand 1 (PD‐L1) to programmed death (PD‐1). The T cell is exhausted. (b) Activity of anti‐PD‐1 and anti‐PD‐L1 antibodies. The T cell remains active.
Paper: Immunotherapies based on PD‐1/PD‐L1 pathway inhibitors in ovarian cancer treatment. A. Pawłowska, et al. Clin Exp Immunol. 2019 Mar;195(3):334-344. PMC6378380, F4
Pathway figure: Inhibition of T cell activity caused by binding programmed death ligand 1 (PD‐L1) to programmed death (PD‐1)
